MNXR120960: reaction in the MetaNetX namespace

Reaction: 3-hydroxy-4-methylanthranilyl-5'-AMP (MNXM162630) + a holo-[SibE aryl-carrier protein] (MNXM166789) = O-[S-3-hydroxy-4-methylanthranilyl]serine residue (MNXM163539) + H(+) (MNXM1) + AMP (MNXM728294)
Mass and charge balanced.
Compounds:
- 3-hydroxy-4-methylanthranilyl-5'-AMP (MNXM162630; chebi:91232), C18H20N6O9P, charge -1, SMILES CC1=C(O)C(N)=C(C(=O)OP(=O)([O-])OC[C@H]2O[C@@H](N3C=NC4=C3N=CN=C4N)[C@H](O)[C@@H]2O)C=C1
- a holo-[SibE aryl-carrier protein] (MNXM166789; metacycM:Holo-SibE-Proteins), C14H25N3O8PS*2, charge -1, SMILES [*]N[C@@H](COP(=O)([O-])OCC(C)(C)[C@@H](O)C(=O)NCCC(=O)NCCS)C([*])=O
- O-[S-3-hydroxy-4-methylanthranilyl]serine residue (MNXM163539; chebi:131912), C22H32N4O10PS*2, charge -1, SMILES [*]N[C@@H](COP(=O)([O-])OCC(C)(C)[C@@H](O)C(=O)NCCC(=O)NCCSC(=O)C1=C(N)C(O)=C(C)C=C1)C([*])=O
- H(+) (MNXM1; mnx:PROTON), H, charge 1, SMILES [H+]
- AMP (MNXM728294; chebi:456215), C10H12N5O7P, charge -2, SMILES NC1=NC=NC2=C1N=CN2[C@@H]1O[C@H](COP(=O)([O-])[O-])[C@@H](O)[C@H]1O

The same reaction in each source database:
- MetaCyc RXN-17498: 3-hydroxy-4-methylanthranilyl-adenylate + a holo-[SibE aryl-carrier protein] => a 3-hydroxy-4-methyl-anthranilyl-[SibE aryl-carrier protein] + AMP + H+
